rottlerin
Oryctolagus cuniculus, Comparative Toxicogenomics Database, MeSH C085746

Interactions in context:
- rottlerin inhibits the reaction [Tetrachlorodibenzodioxin affects the localization of PRKCD protein] (PMID 20846705)
